pirimicarb
Aphididae, Comparative Toxicogenomics Database, MeSH C011994

Interactions in context:
- ACHE protein affects the susceptibility to pirimicarb (PMID 10333576)
